MNXR118433: kaempferol 3-glucoside 3"-O-coumaroyltransferase

Reaction: kaempferol 3-O-(3"-O-4-coumaroyl)-glucoside (MNXM114690) + CoA (MNXM727276) = (E)-4-coumaroyl-CoA (MNXM1363816) + kaempferol 3-O-beta-D-glucoside (MNXM1371610) + H(+) (MNXM1)
Mass and charge balanced.
Compounds:
- kaempferol 3-O-(3"-O-4-coumaroyl)-glucoside (MNXM114690; metacycM:CPD-14988), C30H26O13, charge 0, SMILES O=C(/C=C/C1=CC=C(O)C=C1)O[C@@H]1[C@@H](O)[C@H](OC2=C(C3=CC=C(O)C=C3)OC3=CC(O)=CC(O)=C3C2=O)O[C@H](CO)[C@H]1O
- CoA (MNXM727276; chebi:57287), C21H32N7O16P3S, charge -4, SMILES CC(C)(COP(=O)([O-])OP(=O)([O-])OC[C@H]1O[C@@H](N2C=NC3=C2N=CN=C3N)[C@H](O)[C@@H]1OP(=O)([O-])[O-])[C@@H](O)C(=O)NCCC(=O)NCCS
- (E)-4-coumaroyl-CoA (MNXM1363816; chebi:85008), C30H38N7O18P3S, charge -4, SMILES CC(C)(COP(=O)([O-])OP(=O)([O-])OC[C@H]1O[C@@H](N2C=NC3=C2N=CN=C3N)[C@H](O)[C@@H]1OP(=O)([O-])[O-])[C@@H](O)C(=O)NCCC(=O)NCCSC(=O)/C=C/C1=CC=C(O)C=C1
- kaempferol 3-O-beta-D-glucoside (MNXM1371610; chebi:169942), C21H19O11, charge -1, SMILES O=C1C(O[C@@H]2O[C@H](CO)[C@@H](O)[C@H](O)[C@H]2O)=C(C2=CC=C(O)C=C2)OC2=C1C(O)=CC([O-])=C2
- H(+) (MNXM1; mnx:PROTON), H, charge 1, SMILES [H+]
EC numbers: 2.3.1

The same reaction in each source database:
- MetaCyc RXN-13949 (kaempferol 3-glucoside 3"-O-coumaroyltransferase): kaempferol 3-O-beta-D-glucoside + (E)-4-coumaroyl-CoA + H+ => CPD-14988 + coenzyme A
- ModelSEED rxn47118 (kaempferol 3-glucoside 3"-O-coumaroyltransferase): 4-Coumaroyl-CoA + Kaempferol 3-O-glucoside = CoA + cpd34728
